Caption: To initiate the study of the silicon-assisted, cross-coupling macrocyclization, an efficient and versatile synthetic sequence was needed to generate the cycloalkenylsiloxanes 7a-7e ( and ) and 10 () in high yield. The cyclic alkenylsiloxanes were prepared in 7 steps from 4-pentyn-1-ol. The synthesis of the styryl siloxane 10 on the other hand required eight steps. The selection of the reaction sequence was guided by the stability of the products along each pathway. Because the silyl ethers and the siloxanes are sensitive compounds, the syntheses of these products were designed such that they are last compounds prepared prior to macrocyclization. The details of each synthetic sequence are described below.
Paper: Development of a General, Sequential, Ring Closing Metathesis/Intramolecular Cross-Coupling Reaction for the Synthesis of Polyunsaturated Macrolactones. Scott E. Denmark, et al. J Am Chem Soc. ;132(33):11768-11778. PMC2923678, S3
Pathway figure: To initiate the study of the silicon-assisted, cross-coupling macrocyclization, an efficient and versatile synthetic sequence was needed to generate the cycloalkenylsiloxanes 7a-7e ( and ) and 10 () in high yield
